2,7,4'-trihydroxyisoflavanone 4'-O-methyltransferase
Rhea reaction RHEA:31371

Enzyme classification: EC 2.1.1.212, 2,7,4'-trihydroxyisoflavanone 4'-O-methyltransferase
Equation: (2R,3S)-2,4',7-trihydroxyisoflavanone + S-adenosyl-L-methionine = (2R,3S)-2,7-dihydroxy-4'-methoxyisoflavanone + S-adenosyl-L-homocysteine + H(+)
Left side:
- (2R,3S)-2,4',7-trihydroxyisoflavanone: CHEBI:63325; formula C15H12O5, charge 0; SMILES O=C1c2ccc(O)cc2O[C@@H](O)[C@@H]1c1ccc(O)cc1
- S-adenosyl-L-methionine [S-adenosyl-L-methionine zwitterion]: CHEBI:59789; formula C15H23N6O5S, charge 1; SMILES C[S+](CC[C@H]([NH3+])C(=O)[O-])C[C@H]1O[C@@H](n2cnc3c(N)ncnc32)[C@H](O)[C@@H]1O
Right side:
- (2R,3S)-2,7-dihydroxy-4'-methoxyisoflavanone: CHEBI:85906; formula C16H14O5, charge 0; SMILES COc1ccc([C@@H]2C(=O)c3ccc(O)cc3O[C@H]2O)cc1
- S-adenosyl-L-homocysteine [S-adenosyl-L-homocysteine zwitterion]: CHEBI:57856; formula C14H20N6O5S, charge 0; SMILES Nc1ncnc2c1ncn2[C@@H]1O[C@H](CSCC[C@H]([NH3+])C(=O)[O-])[C@@H](O)[C@H]1O
- H(+) [hydron]: CHEBI:15378; formula H, charge 1; SMILES [H+]
Reaction SMILES (left to right): O=C1C2=C(C=C(O)C=C2)O[C@@H](O)[C@@H]1C1=CC=C(O)C=C1.C[S+](CC[C@H]([NH3+])C(=O)[O-])C[C@H]1O[C@@H](N2C=NC3=C2N=CN=C3N)[C@H](O)[C@@H]1O>>COC1=CC=C([C@@H]2C(=O)C3=CC=C(O)C=C3O[C@H]2O)C=C1.NC1=NC=NC2=C1N=CN2[C@@H]1O[C@H](CSCC[C@H]([NH3+])C(=O)[O-])[C@@H](O)[C@H]1O.[H+]
Status: approved, chemically balanced.
Gene Ontology function: GO:0102670 2,7,4'-trihydroxyisoflavanone-4'-O-methyltransferase activity
Cross-references: MetaCyc RXN-3624; KEGG R07722

Enzymes curated in Swiss-Prot (3 proteins, 3 organisms):
- Glycyrrhiza echinata (Licorice): HI4'OMT, Isoflavone 4'-O-methyltransferase (Q84KK6; experimental; PMID:12610212, PMID:17067644)
- Lotus japonicus (Lotus corniculatus var. japonicus): HI4'OMT, Isoflavone 4'-O-methyltransferase (Q84KK4; experimental; PMID:12610212)
- Medicago truncatula (Barrel medic) (Medicago tribuloides): HI4'OMT, Isoflavone 4'-O-methyltransferase (Q29U70; experimental; PMID:17172354)

Literature: PMID:12610212
